Escherichia coli K-12 MG1655: enzymatic reactions outside pathways, EC 4.2

Source: EcoCyc

Reactions:
- D-xylonate => H2O + 2-dehydro-3-deoxy-D-arabinonate (EC 4.2.1.82; XYLONATE-DEHYDRATASE-RXN)
   enzyme: D-xylonate dehydratase, encoded by yagF (b0269); evidence: experimental, PMID 23233208, 29392388
   enzyme: D-xylonate dehydratase, encoded by yjhG (b4297); activated by Mn2+, Mg2+; Km D-xylonate 4880 µM; kcat D-xylonate 0.0055 /s; evidence: experimental, PMID 23233208, 26083940, 29392388
- D-tartrate <=> H2O + oxaloacetate (EC 4.2.1.81; D--TARTRATE-DEHYDRATASE-RXN)
   enzyme: D-tartrate dehydratase, encoded by fumB (b4122); Km D-tartrate 800 µM; evidence: experimental, PMID 17643228, 23405168
- (S)-NADHX + ADP => H+ + NADH + AMP + phosphate (EC 4.2.1.136; RXN0-6727)
   enzyme: (S)-NADHX dehydratase, encoded by nnr (b4167); Km ADP 3.6 µM, (S)-NADHX 1.2 µM; evidence: experimental, PMID 21994945
- (S)-3-hydroxy-(11Z)-octadecenoyl-CoA <=> (2E,11Z)-octadecenoyl-CoA + H2O (EC 4.2.1.17; RXN-17785)
   enzyme: enoyl-CoA hydratase, encoded by fadB (b3846); inhibited by tris-hydrochloride, iodoacetamide
   enzyme: enoyl-CoA hydratase, encoded by fadJ (b2341); evidence: computational, experimental, PMID 12535077
- L-rhamnonate => 2-dehydro-3-deoxy-L-rhamnonate + H2O (EC 4.2.1.90; L-RHAMNONATE-DEHYDRATASE-RXN)
   enzyme: L-rhamnonate dehydratase, encoded by rhmD (b2247); cofactors: Mg2+; Km L-lyxonate 2000 µM, L-rhamnonate 150 µM; kcat L-mannonate 0.2 /s, L-lyxonate 0.6 /s, L-rhamnonate 3.2 /s; evidence: experimental, PMID 18754693
- a mature peptidoglycan (meso-diaminopimelate containing) => a mature peptidoglycan strand with GlcNAc terminus + a mature peptidoglycan with (L-alanyl-γ-D-glutamyl-meso-2,6-diaminopimeloyl-D-alanine) tetrapeptide (EC 4.2.2; RXN-17392; location: periplasmic space (sensu Gram-negative Bacteria))
   enzyme: peptidoglycan lytic endotransglycosylase, encoded by emtA (b1193); evidence: experimental, PMID 23421439, 9642199
   enzyme: peptidoglycan lytic endotransglycosylase, encoded by mltD (b0211), mltB (b2701), mltC (b2963), slt (b4392); evidence: experimental, PMID 23421439
- (3R)-3-hydroxybutanoyl-CoA <=> H2O + crotonyl-CoA (EC 4.2.1.55; 3-HYDROXBUTYRYL-COA-DEHYDRATASE-RXN)
   enzyme: crotonyl-CoA hydratase, encoded by paaZ (b1387); evidence: experimental, PMID 12949091, 21296885. Note: Among the substrates tested, significant activity was only observed with crotonyl-CoA [PMID 21296885]. The specific activities measured by [PMID 12949091] and [PMID 21296885] differ significantly.
- L-tartrate => oxaloacetate + H2O (EC 4.2.1.32; LTARTDEHYDRA-RXN)
   enzyme: L(+)-tartrate dehydratase, encoded by ttdB (b3062) + ttdA (b3061); Km L-tartrate 760 µM; evidence: experimental, PMID 8371115
- a uracil in DNA (I) + H2O => a [DNA]-3'-alpha,beta-unsaturated aldehyde + a 5'-phospho terminated DNA + uracil + H+ (EC 4.2.99.18; RXN-21261)
   enzyme: bifunctional uracil DNA glycosylase (G:U specific), encoded by nth (b1633)
- (S)-3-hydroxy-(9Z)-hexadecenoyl-CoA <=> (2E,9Z)-hexadecenoyl-CoA + H2O (EC 4.2.1.17; RXN-17789)
   enzyme: enoyl-CoA hydratase, encoded by fadB (b3846); inhibited by tris-hydrochloride, iodoacetamide
   enzyme: enoyl-CoA hydratase, encoded by fadJ (b2341); evidence: computational, experimental, PMID 12535077
- N-acetyl-α-neuraminate <=> 2,7-anhydro-α-N-acetylneuraminate + H2O (EC 4.2.1; RXN0-7367)
   enzyme: 2,7-anhydro-N-acetylneuraminate hydratase, encoded by nanY (b4280); cofactors: NAD+; kcat 2,7-anhydro-α-N-acetylneuraminate 2.19 /s; evidence: experimental, PMID 32542330, 32669363. Note: The reaction is reversible; an equilibrium is reached at a ~ 6:1 ratio [PMID 32542330] or 2:1 ratio [PMID 32669363] of Neu5Ac to 2,7-AN.  The reaction is strongly stimulated by the presence of NAD+. In the presence of saturating concentrations of NAD+ (50 µM), the enzyme shows sigmoidal kinetics with a Hill coefficient of 2.20 [PMID 32542330].
- a nascent peptidoglycan (meso-DAP containing) => a nascent peptidoglycan (meso-DAP containing) with GlcNAc terminus + a mature peptidoglycan with (L-alanyl-γ-D-glutamyl-meso-2,6-diaminopimeloyl-D-alanine) tetrapeptide (EC 4.2.2; RXN-17393; location: periplasm)
   enzyme: endolytic murein transglycosylase, encoded by mltG (b1097); evidence: experimental, PMID 26507882
- methylglyoxal + H2O => (R)-lactate + H+ (EC 4.2.1.130; GLYOXIII-RXN)
   enzyme: glyoxalase III, encoded by yhbO (b3153); Km glyoxal 380 µM, methylglyoxal 60 µM; kcat glyoxal 1.974 /s, methylglyoxal 0.346667 /s; evidence: experimental, PMID 26678554
   enzyme: glyoxalase, encoded by hchA (b1967); inhibited by p-hydroxymercuribenzoate, N-ethylmaleimide, Zn2+, Cu2+, 5,5'-dithio-bis-2-nitrobenzoate; Km methylglyoxal 1430 µM; kcat methylglyoxal 2.62 /s; evidence: experimental, PMID 7848303, 21696459
- a thymine glycol in DNA + H2O => a [DNA]-3'-alpha,beta-unsaturated aldehyde + a 5'-phospho-DNA + thymine glycol + H+ (EC 4.2.99.18; RXN-20478)
   enzyme: bifunctional thymine glycol DNA glycosylase, encoded by nth (b1633); evidence: experimental, PMID 8218289, 6253795
- (S)-3-hydroxy-(7Z)-tetradecenoyl-CoA <=> (2E,7Z)-tetradecenoyl-CoA + H2O (EC 4.2.1.17; RXN-17793)
   enzyme: enoyl-CoA hydratase, encoded by fadB (b3846); inhibited by iodoacetamide, tris-hydrochloride
   enzyme: enoyl-CoA hydratase, encoded by fadJ (b2341); evidence: computational, experimental, PMID 12535077
- a damaged DNA pyrimidine + H2O => a [DNA]-3'-alpha,beta-unsaturated aldehyde + a 5'-phospho terminated DNA + a modified nucleobase + H+ (EC 4.2.99.18; RXN0-2601)
   enzyme: bifunctional DNA glycosylase, encoded by nth (b1633); cofactors: [4Fe-4S] iron-sulfur cluster; evidence: experimental, PMID 8218289, 6253795, 6254032, 2669955
- 2-deoxy-2,3-dehydro-N-acetylneuraminate + H2O => N-acetyl-α-neuraminate (EC 4.2.1; RXN0-7368)
   enzyme: 2-deoxy-2,3-dehydro-N-acetylneuraminate hydratase, encoded by nanY (b4280); cofactors: NAD+; kcat 2-deoxy-2,3-dehydro-N-acetylneuraminate 0.83 /s; evidence: experimental, PMID 32542330. Note: The reaction is strongly stimulated by the presence of NAD+. In the presence of saturating concentrations of NAD+ (50 µM), the enzyme shows sigmoidal kinetics with a Hill coefficient of 2.59 [PMID 32542330].
- (S)-NADPHX + ADP => NADPH + AMP + phosphate + H+ (EC 4.2.1.136; RXN-13141)
   enzyme: (S)-NADPHX dehydratase, encoded by nnr (b4167); Km (S)-NADPHX 0.86 µM; evidence: experimental, PMID 21994945
- (S)-3-hydroxy-(5Z)-dodecenoyl-CoA <=> (2E,5Z)-dodecenoyl-CoA + H2O (EC 4.2.1.74; RXN-17797)
   enzyme: enoyl-CoA hydratase, encoded by fadJ (b2341); evidence: computational, experimental, PMID 12535077
   enzyme: enoyl-CoA hydratase, encoded by fadB (b3846); inhibited by iodoacetamide, tris-hydrochloride
- glyoxal + H2O => glycolate + H+ (EC 4.2.1; RXN0-7173)
   enzyme: glyoxalase III, encoded by elbB (b3209); Km glyoxal 1210 µM; kcat glyoxal 0.008 /s; evidence: experimental, PMID 26678554
   enzyme: glyoxalase III, encoded by yajL (b0424); inhibited by Zn2+; Km glyoxal 2970 µM; kcat glyoxal 1.172 /s; evidence: experimental, PMID 26678554
- glycerone phosphate => methylglyoxal + phosphate (EC 4.2.3.3; METHGLYSYN-RXN)
   enzyme: methylglyoxal synthase, encoded by mgsA (b0963); activated by glycerone phosphate; inhibited by phosphoglycolohydroxamate (competitive), phosphoenolpyruvate, 3-phospho-D-glycerate, diphosphate (competitive), 2-phosphoglycolate (competitive), arsenate, phosphate (allosteric); Km glycerone phosphate 470 µM, glycerone phosphate 500 µM, glycerone phosphate 200 µM; kcat glycerone phosphate 220 /s; evidence: experimental, PMID 236480, 11945504, 11945670, 4563643, 9665712, 11389594, 15049687, 325056, 21404260
- (1S,2R)-1-C-(indol-3-yl)glycerol 3-phosphate + L-serine => L-tryptophan + H2O + D-glyceraldehyde 3-phosphate (EC 4.2.1.20; TRYPSYN-RXN)
   enzyme: tryptophan synthase, encoded by trpB (b1261) + trpA (b1260); cofactors: pyridoxal 5'-phosphate; evidence: experimental, PMID 1899028. Note: The overall tryptophan synthase reaction consists of a sequence of two partial reactions. The α subunit of the complex carries out the aldol cleavage of indole-3-glycerol phosphate to indole + glyceraldehyde-3-phosphate. The β subunit is responsible for the synthesis of L-tryptophan from indole + L-serine. The α2-β2 complex, which alone catalyzes the overall reaction, proceeds at two independent α/β sites via catalysis of the α reaction on the α subunit component, channeling the product (indole) to the pyridoxal 5'-phosphate site on the β component, where, in the presence of L-serine, it is converted to tryptophan [PMID 6402362, 2271543] and reviewed in [PMID 10212181]. Indole does not appear in solution and is not a free intermediate [PMID 16590328]. There is apparent subunit communication mediated by transduced conformational changes between the subunits, whereby the rates of the α and β reactions are strongly enhanced by, respectively, the β and α subunits [PMID 2001993, 1899027].  The partial reaction catalyzed by the α subunit is reversible [PMID 2888759], whereas the partial reaction catalyzed by the β subunit and the overall reaction catalyzed by the α2-β2 complex are considered to be practically irreversible (in [PMID 1899027]).
- (2R,3S)-3-isopropylmalate <=> (2S)-2-isopropylmalate (EC 4.2.1.33; RXN-13163)
   enzyme: (2S)-2-isopropylmalate hydro-lyase (2-isopropylmaleate-forming), encoded by leuD (b0071) + leuC (b0072); cofactors: [4Fe-4S] iron-sulfur cluster; inhibited by Cu+; evidence: experimental, PMID 4587614, 17102132, 19416816, 21143317. Note: Experiments in [PMID 4587614] were performed with E. coli B/r strains.
